Ortholog: diamine N-acetyltransferase
KEGG ortholog K00657
Symbol: speG, SAT
EC: 2.3.1.57

[Reactions catalysed]
Acetyl-CoA + Putrescine <=> CoA + N-Acetylputrescine (R01154)

[Pathways]
Arginine and proline metabolism (map00330)
Metabolic pathways (map01100)
Ferroptosis (map04216)

[Modules]
GABA biosynthesis, eukaryotes, putrescine => GABA (M00135)

[Functional classification]
Enzymes > 2. Transferases > 2.3  Acyltransferases > 2.3.1  Transferring groups other than aminoacyl groups > 2.3.1.57  diamine N-acetyltransferase

[Genes in model organisms]
Homo sapiens (human): SAT2, SAT1
Mus musculus (house mouse): Sat1, Sat2
Escherichia coli K-12 MG1655: speG
Bacillus subtilis subsp. subtilis 168: bltD
Rattus norvegicus (rat): Sat1, Sat2
Danio rerio (zebrafish): sat1a.2, sat2b, sat2a.2, sat1a.1, sat1b, sat2a.1
Pseudomonas aeruginosa PAO1: PA4114

[Cross-references]
COG: COG1670
GO: 0004145

[References]
Fukuchi J et al. Properties and structure of spermidine acetyltransferase in Escherichia coli. J Biol Chem 269:22581-5 (1994) PMID:8077207
Woolridge DP et al. Characterization of a novel spermidine/spermine acetyltransferase, BltD, from Bacillus subtilis. Biochem J 340 ( Pt 3):753-8 (1999) doi:10.1042/bj3400753
Casero RA Jr et al. Isolation and characterization of a cDNA clone that codes for human spermidine/spermine N1-acetyltransferase. J Biol Chem 266:810-4 (1991) PMID:1985966
Chen Y et al. Genomic identification and biochemical characterization of a second spermidine/spermine N1-acetyltransferase. Biochem J 373:661-7 (2003) doi:10.1042/BJ20030734
